EC 2.3.1.48: histone acetyltransferase (BRENDA) (part 23 of 26)

Cloning (continued):
- gene ARD1, recombinant expression in HEK-293 cells, stable recombinant overexpression of GFP-tagged enzyme in MEF cells, recombinant expression of His-tagged enzyme and of GST-tagged enzyme in Escherichia coli strain BL21; Homo sapiens [Lu Vo 2017]
- gene dGN5, genetic crosses and phenotype analysis, overview, determination of genetic interaction of dGcn5 and dAda2a; Drosophila melanogaster [Ciurciu 2006]
- gene gcn5; Arabidopsis thaliana [Hu 2015]
- gene GCN5, enzyme expression analysis; Mus musculus [Dent 2017]
- gene GCN5, quantitative RT-PCR enzyme expression analysis, recombinant ectopical expression of HA-tagged enzyme TgGCN5b; Toxoplasma gondii [Jeffers 2016b]
- gene GCN5, recombinant expression in HEK-293T cells; Homo sapiens [Chen 2013]
- gene GCN5B, DNA and amino acid sequence determination and analysis, real-time PCR enzyme expression analysis, recombinant expression of N-terminally HA-tagged enzyme TgGCN5b from parasites overexpressing an ectopic enzyme copy; Toxoplasma gondii [Jeffers 2016a]
- gene hac1, genetic regulation analysis; Arabidopsis thaliana [Deng 2007]
- gene hat1, expression of HA-tagged Hat1, HAT-tagged Hat2 and Myc-tagged Hif1 in yeast cells; Saccharomyces cerevisiae [Poveda 2008]
- gene KAT2A, recombinant expression in HeLa cells, overexpressed Flag-KAT2A does not associate with SQSTM1; Homo sapiens [Ouyang 2019]
- gene Kat2a, recombinant expression of FLAG-tagged enzyme in DN32.D3 cells, interaction of FLAG-tagged GCN5 with HA-tagged EGR2 in transiently transfected DN32.D3 cells by coimmunoprecipitation and immunoblotting; Mus musculus [Wang 2017]
- gene KAT2B, in vivo gene expression profiling; Mus musculus [Bastiaansen 2013]
- gene KAT6B, genotyping in small cell lung cancer cell lines, recombinant expression of GST- and FLAG-tagged KAT6B histone acetyltransferase domain in Escherichia coli; Homo sapiens [Simo-Riudalbas 2015]
- gene KAT7, sequence comparisons, expression analysis; Homo sapiens, Mus musculus [Lan 2020]
- gene NAA10, recombinant expression of His-tagged ARD1/Naa10 in Escherichia coli strain BL21, recombinant expression of GST-tagged enzyme in Escherichia coli strain BL21; Homo sapiens [Vo 2020]
- gene PA4534, recombinant expression of N-terminally His-tagged enzyme in Escherichia coli strain BL21(DE3); Pseudomonas aeruginosa [Shin 2017]
- gene yfmK, recombinant expression of wild-type and mutant enzymes in Escherichia coli strain BL21(DE3); Bacillus subtilis [Carabetta 2019]
- HAM1 promoter analysis, expression pattern, phylogenetic analysis of MYST proteins, overview; Arabidopsis thaliana [Latrasse 2008]
- HAM2 promoter analysis, expression pattern, phylogenetic analysis of MYST proteins, overview; Arabidopsis thaliana [Latrasse 2008]
- HAT-B-p50 gene, DNA sequence analysis, overexpression of enzyme form B 55000 kDa subunit as His-tagged protein in Escherichia coli; Zea mays [Lusser 1999]
- in vitro transcription and translation of p300 by rabbit reticulocyte extracts, transient expression of an enzyme-GAL4 reporter gene construct in 293T cells, in HeLa cells, and in KG1 cells; Homo sapiens [Guidez 2005]
- MYST1, sequence comparison, phylogenetic tree; Homo sapiens [Dmitriev 2008]
- overexpression of enzyme domain PCAF amino acid residues 493-658 in Escherichia coli; Homo sapiens [Trievel 2000]
- overexpression of enzyme domain tGcn5 consisting of amino acid residues 48-210 in Escherichia coli 834 (DE3); Tetrahymena thermophila [Poux 2002]
- overexpression of enzyme domain, tGcn5 consists of amino acid residues 48-210; Tetrahymena thermophila [Trievel 2000]
- overexpression of enzyme domain, yGcn5 consists of amino acid residues 99-262; Saccharomyces cerevisiae [Trievel 2000]
- overexpression of recombinant histone acetyltransferase domain of p300/CBP-associated factor, residues 157657, in Escherichia coli; Homo sapiens [Furdas 2011]
- PCR-amplification, stable transfection of CHO cells, with myc-tag, overexpressing enzyme; Homo sapiens [Ko 2009]
- real-time RT-PCR analysis; Homo sapiens [Achour 2009]
- recombinant expression of His-tagged full-length enzyme and catalytic domain in Escherichia coli strain BL21(DE3); Human immunodeficiency virus 1 [Yang 2014]
- recombinant expression of His-tagged hARD1/NAA10; Homo sapiens [Vo 2020]
- recombinant expression of the inducible HA-tagged wild-type enzyme and dominant-negative mutant E703G in Toxoplasma gondii parasites Toxoplasma gondii; Toxoplasma gondii [Wang 2014]
- recombinant p300 is expressed in baculovirus, and K1358A HAT mutant gene is expressed in Escherichia coli BL21; Homo sapiens [Ravindra 2009]
- recombinant PCAF expressed in baculovirus; Homo sapiens [Ravindra 2009]
- stable overexpression of FLAG-tagged MOF-conbtaining complex subunits in HEK293/FRT or HeLa S3 cells, overview; Homo sapiens [Cai 2009]
- successful expression using Escherichia coli BL-21; Saccharomyces cerevisiae [Barrios 2007]
- successful expression using Escherichia coli BL-21 by using a His-tagged Ada3 subunit of the yeast Ada2/Ada3/Gcn5 complex; Saccharomyces cerevisiae [Barrios 2007]
- T7-coupled in vitro transcription and translation of FLAG-tagged enzyme; Homo sapiens [Huang 2005]

Purification:
- affinity column chromatography and Superdex 75 gel filtration; Acinetobacter baumannii [Tomar 2020]
- cells are lysed after centrifugation in 100 mM Tris-HCl buffer, pH 7.6, immunoprecipitation, affinity purification with ProFound c-Myc-Tag IP/Co-IP kit, subcellular fractionation of homogenized cells in 10 mM triethanolamine, 10 mM acetic acid, 250 mM sucrose, 1 mM EDTA, and 1 mM dithiothreitol, pH 7.4, centrifuged, membrane pellet resuspended in 5% Nycodenz and layered on top of a Nycodenz solution gradient in 10 mM HEPES, pH 7.4, fractions collected and further concentrated by ultracentrifugation; Homo sapiens [Ko 2009]
- enzyme form A; Bos taurus [Belikoff 1980]
- enzyme form B; Zea mays [Eberharter 1996, Lusser 1999]
- enzyme forms I and II; Sus scrofa [Attisano 1990]
- from calf; Bos taurus [Libby 1978, Belikoff 1980, Sures 1980]
- HisTrap column chromatography and Superdex 75 gel filtration; Homo sapiens [Zhang 2018b]
- native Rtt109, in complex with the histone chaperone Vps75; Saccharomyces cerevisiae [Fillingham 2008]
- native SAS complex and recombinant SAS complex, the latter with Sas2 protein being His-tagged; Saccharomyces cerevisiae [Sutton 2003]
- Ni-NTA column chromatography and Superdex S200 gel filtration; Plasmodium falciparum, Homo sapiens [Kumar 2017, Tao 2017]
- Ni-NTA resin column chromatography; Homo sapiens [Ngo 2019]
- partial; Sus scrofa, Saccharomyces cerevisiae [Kelner 1984, Sklenar 2004]
- partial enzyme forms A and B; Pisum sativum [Sendra 1986]
- partial from viral nucleoprotein from infected african green monkey cell line CV-1; Betapolyomavirus macacae [Otto 1980]
- partial, acyltransferase B; Pisum sativum [Salvador 1985]
- partial, enzyme form A and B; Saccharomyces cerevisiae [Lopez-Rodas 1985]
- partial, enzyme form B; Pisum sativum [Mingarro 1993]
- partial, enzyme forms A and B; Rattus norvegicus [Libby 1980]
- partial, enzyme forms A1, A2, and B; Physarum polycephalum [Lopez-Rodas 1992]
- partial, enzyme forms DB and B; Bos taurus [Bohm 1980]
- recombinant Atac2 fused to two HA and two FLAG tags from nuclear extracts of HEK-293 cells and murine C2C12 cells by M2-agarose affinity chromatography and gel filtration; Homo sapiens [Guelman 2009]
- recombinant catalytic domain of Gcn5 protein; Saccharomyces cerevisiae [Tanner 2000b, Trievel 2000, Langer 2001]
- recombinant catalytic domain of PCAF protein from E. coli; Homo sapiens [Tanner 2000a]
- recombinant enzyme domains of PCAF and Gcn5; Homo sapiens [Trievel 2000]
- recombinant enzyme form B 55000 kDa subunit as His-tagged protein from E. coli; Zea mays [Lusser 1999]
- recombinant from Sf9 insect cells via baculovirus infection, FLAG-tagged MORF protein; Homo sapiens [Champagne 1999]
- recombinant GST- and FLAG-tagged KAT6B histone acetyltransferase domain from Escherichia coli by affinity chromatography; Homo sapiens [Simo-Riudalbas 2015]
- recombinant GST-tagged enzyme from BSC40 cells by glutathione affinity chromatography; Mus musculus [Toleman 2006]
- recombinant GST-tagged enzyme from Escherichia coli by glutathione affinity chromatography; Homo sapiens [Stimson 2005]
- recombinant His-tagged ARD1/Naa10 from Escherichia coli by nickel affinity chromatography, anion exchange chromatography, and gel filtration. After purification, rhARD1/NAA10 mainly exists in a high oligomeric state and has only a few monomers. Recombinant GST-tagged enzyme from Escherichia coli strain BL21 by glutathione affinity chromatography; Homo sapiens [Vo 2020]
- recombinant His-tagged catalytic domain of PCAF protein from E. coli; Homo sapiens [Lau 2000, Poux 2002]
- recombinant His-tagged enzyme and GST-tagged enzyme from Escherichia coli strain BL21 by nickel and glutathione affinity chromatography, respectively; Homo sapiens [Lu Vo 2017]
- recombinant His-tagged enzyme from E. coli; Human Immunodeficiency Virus [Yamamoto 1997]
- recombinant His-tagged enzyme in Ada2/Ada3/Gcn5 subcomplex of SAGA or in the Piccolo NuA4 complex from Escherichia coli strain BL21(DE3) by metal affinity chromatography followed by anion or cation exchange chromatography, and hydrophobicinteraction chromatography, method development, overview; Saccharomyces cerevisiae [Barrios 2007]
- recombinant His-tagged full-length enzyme and catalytic domain from Escherichia coli strain BL21(DE3) by nickel affinity chromatography; Human immunodeficiency virus 1 [Yang 2014]
- recombinant His-tagged hARD1/NAA10 enzyme by nickel affinity chromatography, with or without anion exchange chromatography, followed by gel filtration, and dialysis, the lysine acetylation activity of hARD1/NAA10 is well maintained until the elution step, but dramatically diminished after overnight dialysis. rhARD1/NAA10 aggregates during purification; Homo sapiens [Vo 2020]
- recombinant His-tagged wild-type and mutant enzymes by nickel affinity chromatography; Mus musculus [Perez-Campo 2009]
- recombinant N-terminally HA-tagged enzyme TgGCN5b from parasites overexpressing an ectopic enzyme copy by immunoaffinity chromatography; Toxoplasma gondii [Jeffers 2016a]
- recombinant N-terminally His-tagged enzyme from Escherichia coli strain BL21(DE3) by nickel affinity chromatography, tag cleavage through TEV protease, gel filtration, and ultrafiltration; Pseudomonas aeruginosa [Shin 2017]
- recombinant wild-type and mutant enzymes from Escherichia coli strain BL21(DE3) by heparin affinity chromatography; Bacillus subtilis [Carabetta 2019]
- recombinant wild-type Sas3 protein and mutants as GST-fusion proteins from E. coli; Saccharomyces cerevisiae [Takechi 1999]
- tGcn5 domain, recombinant from E. coli; Tetrahymena thermophila [Trievel 2000, Poux 2002]
- using talon metal affinity chromatography, anion-exchange chromatography and cation-exchange chromatography. Typical yields of the yeast Ada2/Ada3/Gcn5 complex are approximately 0.5-0.8 mg/L of culture; Saccharomyces cerevisiae [Barrios 2007]
- using talon metal affinity chromatography, anion-exchange chromatography, cation-exchange chromatography and hydrophobic interaction chromatography. Typical yields of the Piccolo NuA4 complex are of the 1-3 mg per liter of culture; Saccharomyces cerevisiae [Barrios 2007]
- wild-type and recombinant HA-tagged enzyme; Toxoplasma gondii [Jeffers 2016b]

Application:
- analysis (methods for the analysis of histone acetyltransferase activity in vitro); Homo sapiens, Saccharomyces cerevisiae [Benson 2004]
- drug development (HBO1 is a potential anti-cancer target, design of HBO1-targeting molecules and their applications); Homo sapiens [Lan 2020]
- drug development (Tip60, the 60 kDa HIV-1 Tat-interactive protein, is a potential drug target); Human immunodeficiency virus 1 [Yang 2014]
- drug development (the enzyme is a unique target for therapeutic antifungal compounds); Candida albicans [Lopes da Rosa 2010]
- medicine (CBP/p300 could be a promising therapeutic target in hepatocellular carcinoma); Homo sapiens [Inagaki 2016a]
- medicine (allspice hot water extract reduces androgen receptor and histone acetylation and leads to decreased transcription of androgen receptor target genes, resulting in inhibition of prostate cancer cell growth); Homo sapiens [Lee 2007]
- medicine (expression of isoform Tip60 is about 60% lower in samples from patients with acute myeloid leukemia); Homo sapiens [Zhao 2012]
- medicine (high mobility group domain-containing protein And-1 forms a complex with both histone H3 and isoform Gcn5. And-1 expression is increased in cancer cells in a manner correlating with increase in Gcn5 and acetylation of H3K9 and H3K56); Homo sapiens [Li 2012b]
- medicine (histone acetylation is significantly increased in retinas from diabetic rats, and this acetylation is inhibited in diabetics treated with minocycline. Both the acetylation and induction of the inflammatory proteins in elevated glucose levels are significantly inhibited by inhibitors of histone acetyltransferase, such as garcinol and antisense against the histone acetylase, p300, or activators of histone deacetylase, such as theophylline and resveratrol, and are increased by the histone deacetylase inhibitor, suberolylanilide hydroxamic acid. Hyperglycemia causes acetylation of retinal histones and probably other proteins and the acetylation contributes to the hyperglycemia-induced upregulation of proinflammatory proteins and thereby to the development of diabetic retinopathy); Rattus norvegicus [Kadiyala 2012]
- medicine (pathogenesis of late-onset Alzheimer disease, post-translational regulation of beta-site amyloid precursor protein-cleaving enzyme 1 (BACE1) levels, a membrane protein that acts as the rate-limiting enzyme in the generation of Alzheimer disease amyloid beta-peptide, acetylation protect the protein from degradation); Homo sapiens [Ko 2009]
- medicine (the dietary compound curcumin inhibits p300 histone acetyltransferase activity and prevents heart failure in rats. Therefore, inhibition of p300 HAT activity by the nontoxic dietary compound curcumin may provide a novel therapeutic strategy for heart failure in humans); Rattus norvegicus [Morimoto 2008]
- molecular biology (the catalytically inactive mutant Y891F is useful for stable binding and purification of unacetylated histone H4 protein); Mus musculus [Toleman 2006]
- molecular biology (the results demonstrate the importance of TIPs in the recruitment of p300 to specific promoters and in the regulation of p300 HAT activity through the involvement of the SANT domain); Mus musculus [Badri 2008]
- pharmacology the GCN5-NF-kB pathway is a potentialmolecular target for stem cell mediated regenerative medicine and the treatment of metabolic bone diseases such as osteoporosis; Mus musculus [Zhang 2015]

References:
[Libby 1978] Libby, P.R. Calf liver nuclear N-acetyltransferases. Purification and properties of two enzymes with both spermidine acetyltransferase and histone acetyltransferase activities (1978), J. Biol. Chem., 253, 233-237.
[Sendra 1986] Sendra, R.; Salvador, M.L.; Lopez-Rodas, G.; Tordera, V.; Franco, L. A plant histone acetyltransferase specific for H3 in nucleosomes (1986), Plant Sci., 46, 189-194.
[Salvador 1985] Salvador, M.L.; Sendra, R.; Lopez-Rodas, G.; Tordera, V.; Franco, L. On the ubiquitous presence of histone acetyltransferase B in eukaryotes (1985), FEBS Lett., 191, 55-58.
[Libby 1980] Libby, P.R. Rat liver nuclear N-acetyltransferases: separation of two enzymes with both histone and spermidine acetyltransferase activity (1980), Arch. Biochem. Biophys., 203, 384-389.
[Lopez-Rodas 1985] Lopez-Rodas, G.; Perez-Ortin, J.E.; Tordera, V.; Salvador, M.L.; Franco, L. Partial purification and properties of two histone acetyltransferases from the yeast, Saccharomyces cerevisiae (1985), Arch. Biochem. Biophys., 239, 184-190.
[Lopez-Rodas 1992] Lopez-Rodas, G.; Brosch, G.; Golderer, G.; Lindner, H.; Grobner, P.; Loidl, P. Enzymes involved in the dynamic equilibrium of core histone acetylation of Physarum polycephalum (1992), FEBS Lett., 296, 82-86.
[Attisano 1990] Attisano, L.; Lewis, P.N. Purification and characterization of two porcine liver nuclear histone acetyltransferases (1990), J. Biol. Chem., 265, 3949-3955.
[Kelner 1984] Kelner, D.N.; McCarty, K.S. Porcine liver nuclear histone acetyltransferase. Partial purification and basic properties (1984), J. Biol. Chem., 259, 3413-3419.
[Otto 1980] Otto, B.; Bohm, J.; Knippers, R. A histone-specific acetyltransferase is associated with simian-virus-40 chromatin (1980), Eur. J. Biochem., 112, 363-366.
[Belikoff 1980] Belikoff, E.; Wong, L.J.; Alberts, B.M. Extensive purification of histone acetylase A, the major histone N-acetyl transferase activity detected in mammalian cell nuclei (1980), J. Biol. Chem., 255, 11448-11453.
[Sures 1980] Sures, I.; Gallwitz, D. Histone-specific acetyltransferases from calf thymus. Isolation, properties, and substrate specificity of three different enzymes (1980), Biochemistry, 19, 943-951.
[Bohm 1980] Bohm, J.; Schlaeger, E.J.; Knippers, R. Acetylation of nucleosomal histones in vitro (1980), Eur. J. Biochem., 112, 353-362.
[Eberharter 1996] Eberharter, A.; Lechner, T.; Goralik-Schramel, M.; Loidl, P. Purification and characterization of the cytoplasmic histone acetyltransferase B of maize embryos (1996), FEBS Lett., 386, 75-81.
[Mingarro 1993] Mingarro, I.; Sendra, R.; Salvador, M.L.; Franco, L. Site specificity of pea histone acetyltransferase B in vitro (1993), J. Biol. Chem., 268, 13248-13252.
[Yamamoto 1997] Yamamoto, T.; Horikoshi, M. Novel substrate specificity of the histone acetyltransferase activity of HIV-1-Tat interactive protein Tip60 (1997), J. Biol. Chem., 272, 30595-30598.
[Champagne 1999] Champagne, N.; Bertos, N.R.; Pelletier, N.; Wang, A.H.; Vezmar, M.; Yang, Y.; Heng, H.H.; Yang, X.J. Identification of a human histone acetyltransferase related to monocytic leukemia zinc finger protein (1999), J. Biol. Chem., 274, 28528-28536.
[Takechi 1999] Takechi, S.; Nakayama, T. Sas3 is a histone acetyltransferase and requires a zinc finger motif (1999), Biochem. Biophys. Res. Commun., 266, 405-410.
[Lusser 1999] Lusser, A.; Eberharter, A.; Loidl, A.; Goralik-Schramel, M.; Horngacher, M.; Haas, H.; Loidl, P. Analysis of the histone acetyltransferase B complex of maize embryos (1999), Nucleic Acids Res., 27, 4427-4435.
[Tanner 2000a] Tanner, K.G.; Langer, M.R.; Denu, J.M. Kinetic mechanism of human histone acetyltransferase P/CAF (2000), Biochemistry, 39, 11961-11969.
[Lau 2000] Lau, O.D.; Courtney, A.D.; Vassilev, A.; Marzilli, L.A.; Cotter, R.J.; Nakatani, Y.; Cole, P.A. P300/CBP-associated factor histone acetyltransferase processing of a peptide substrate. Kinetic analysis of the catalytic mechanism (2000), J. Biol. Chem., 275, 21953-21959.
[Tanner 2000b] Tanner, K.G.; Langer, M.R.; Kim, Y.; Denu, J.M. Kinetic mechanism of the histone acetyltransferase GCN5 from yeast (2000), J. Biol. Chem., 275, 22048-22055.
[Trievel 2000] Trievel, R.C.; Li, F.Y.; Marmorstein, R. Application of a fluorescent histone acetyltransferase assay to probe the substrate specificity of the human p300/CBP-associated factor (2000), Anal. Biochem., 287, 319-328.
[Langer 2001] Langer, M.R.; Tanner, K.G.; Denu, J.M. Mutational analysis of conserved residues in the GCN5 family of histone acetyltransferases (2001), J. Biol. Chem., 276, 31321-31331.
[Poux 2002] Poux, A.N.; Cebrat, M.; Kim, C.M.; Cole, P.A.; Marmorstein, R. Structure of the GCN5 histone acetyltransferase bound to a bisubstrate inhibitor (2002), Proc. Natl. Acad. Sci. USA, 99, 14065-14070.
[Sutton 2003] Sutton, A.; Shia, W.J.; Band, D.; Kaufman, P.D.; Osada, S.; Workman, J.L.; Sternglanz, R. Sas4 and Sas5 are required for the histone acetyltransferase activity of Sas2 in the SAS complex (2003), J. Biol. Chem., 278, 16887-16892.
[Sklenar 2004] Sklenar, A.R.; Parthun, M.R. Characterization of yeast histone H3-specific type B histone acetyltransferases identifies an ADA2-independent Gcn5p activity (2004), BMC Biochem., 5, 11.
[Benson 2004] Benson, L.J.; Annunziato, A.T. In vitro analysis of histone acetyltransferase activity (2004), Methods, 33, 45-52.
[Toleman 2006] Toleman, C.A.; Paterson, A.J.; Kudlow, J.E. The histone acetyltransferase NCOAT contains a zinc finger-like motif involved in substrate recognition (2006), J. Biol. Chem., 281, 3918-3925.
[Barrios 2007] Barrios, A.; Selleck, W.; Hnatkovich, B.; Kramer, R.; Sermwittayawong, D.; Tan, S. Expression and purification of recombinant yeast Ada2/Ada3/Gcn5 and Piccolo NuA4 histone acetyltransferase complexes (2007), Methods, 41, 271-277.
[Stimson 2005] Stimson, L.; Rowlands, M.G.; Newbatt, Y.M.; Smith, N.F.; Raynaud, F.I.; Rogers, P.; Bavetsias, V.; Gorsuch, S.; Jarman, M.; Bannister, A.; Kouzarides, T.; McDonald, E.; Workman, P.; Aherne, G.W. Isothiazolones as inhibitors of PCAF and p300 histone acetyltransferase activity (2005), Mol. Cancer Ther., 4, 1521-1532.
[Guidez 2005] Guidez, F.; Howell, L.; Isalan, M.; Cebrat, M.; Alani, R.M.; Ivins, S.; Hormaeche, I.; McConnell, M.J.; Pierce, S.; Cole, P.A.; Licht, J.; Zelent, A. Histone acetyltransferase activity of p300 is required for transcriptional repression by the promyelocytic leukemia zinc finger protein (2005), Mol. Cell. Biol., 25, 5552-5566.
[Huang 2005] Huang, W.C.; Chen, C.C. Akt phosphorylation of p300 at Ser-1834 is essential for its histone acetyltransferase and transcriptional activity (2005), Mol. Cell. Biol., 25, 6592-6602.
[Ciurciu 2006] Ciurciu, A.; Komonyi, O.; Pankotai, T.; Boros, I.M. The Drosophila histone acetyltransferase Gcn5 and transcriptional adaptor Ada2a are involved in nucleosomal histone H4 acetylation (2006), Mol. Cell. Biol., 26, 9413-9423.
[Deng 2007] Deng, W.; Liu, C.; Pei, Y.; Deng, X.; Niu, L.; Cao, X. Involvement of the histone acetyltransferase AtHAC1 in the regulation of flowering time via repression of flowering locus C in Arabidopsis (2007), Plant Physiol., 143, 1660-1668.
[Lee 2007] Lee, Y.H.; Hong, S.W.; Jun, W.; Cho, H.Y.; Kim, H.C.; Jung, M.G.; Wong, J.; Kim, H.I.; Kim, C.H.; Yoon, H.G. Anti-histone acetyltransferase activity from allspice extracts inhibits androgen receptor-dependent prostate cancer cell growth (2007), Biosci. Biotechnol. Biochem., 71, 2712-2719.
[Morimoto 2008] Morimoto, T.; Sunagawa, Y.; Kawamura, T.; Takaya, T.; Wada, H.; Nagasawa, A.; Komeda, M.; Fujita, M.; Shimatsu, A.; Kita, T.; Hasegawa, K. The dietary compound curcumin inhibits p300 histone acetyltransferase activity and prevents heart failure in rats (2008), J. Clin. Invest., 118, 868-878.
[Badri 2008] Badri, K.R.; Zhou, Y.; Dhru, U.; Aramgam, S.; Schuger, L. Tension Induced/inhibited Proteins (TIPs) are novel partners of the histone acetyltransferase p300: TIPs SANT domain in p300 activity and TIP-6-induced adipogenesis (2008), Mol. Cell. Biol., 28, 6358-6372.
[Achour 2009] Achour, M.; Fuhrmann, G.; Alhosin, M.; Ronde, P.; Chataigneau, T.; Mousli, M.; Schini-Kerth, V.B.; Bronner, C. UHRF1 recruits the histone acetyltransferase Tip60 and controls its expression and activity (2009), Biochem. Biophys. Res. Commun., 390, 523-528.
[Dmitriev 2008] Dmitriev, R.I.; Shakhparonov, M.I.; Pestov, N.B. Structure and function of MYST1 histone acetyltransferase in the interactome of animal cells (2008), Biochemistry (Moscow), 73, 839-852.
[Perez-Campo 2009] Perez-Campo, F.M.; Borrow, J.; Kouskoff, V.; Lacaud, G. The histone acetyl transferase activity of monocytic leukemia zinc finger is critical for the proliferation of hematopoietic precursors (2009), Blood, 113, 4866-4874.
[Latrasse 2008] Latrasse, D.; Benhamed, M.; Henry, Y.; Domenichini, S.; Kim, W.; Zhou, D.X.; Delarue, M. The MYST histone acetyltransferases are essential for gametophyte development in Arabidopsis (2008), BMC Plant Biol., 8, 121.
[Poveda 2008] Poveda, A.; Sendra, R. Site specificity of yeast histone acetyltransferase B complex in vivo (2008), FEBS J., 275, 2122-2136.
[Ravindra 2009] Ravindra, K.C.; Selvi, B.R.; Arif, M.; Reddy, B.A.; Thanuja, G.R.; Agrawal, S.; Pradhan, S.K.; Nagashayana, N.; Dasgupta, D.; Kundu, T.K. Inhibition of lysine acetyltransferase KAT3B/p300 activity by a naturally occurring hydroxynaphthoquinone, plumbagin (2009), J. Biol. Chem., 284, 24453-24464.
[Ko 2009] Ko, M.H.; Puglielli, L. Two endoplasmic reticulum (ER)/ER intermediate compartment-based lysine acetyltransferases post-translationally regulate BACE1 levels (2009), J. Biol. Chem., 284, 2482-2492.
[Cai 2009] Cai, Y.; Jin, J.; Swanson, S.K.; Cole, M.D.; Choi, S.H.; Florens, L.; Washburn, M.P.; Conaway, J.W.; Conaway, R.C. Subunit composition and substrate specificity of a MOF-containing histone acetyltransferase distinct from the male-specific lethal (MSL) complex (2009), J. Biol. Chem., 285, 4268-4272.
[Fillingham 2008] Fillingham, J.; Recht, J.; Silva, A.C.; Suter, B.; Emili, A.; Stagljar, I.; Krogan, N.J.; Allis, C.D.; Keogh, M.C.; Greenblatt, J.F. Chaperone control of the activity and specificity of the histone H3 acetyltransferase Rtt109 (2008), Mol. Cell. Biol., 28, 4342-4353.
[Guelman 2009] Guelman, S.; Kozuka, K.; Mao, Y.; Pham, V.; Solloway, M.J.; Wang, J.; Wu, J.; Lill, J.R.; Zha, J. The double-histone-acetyltransferase complex ATAC is essential for mammalian development (2009), Mol. Cell. Biol., 29, 1176-1188.
[Lopes da Rosa 2010] Lopes da Rosa, J.; Boyartchuk, V.L.; Zhu, L.J.; Kaufman, P.D. Histone acetyltransferase Rtt109 is required for Candida albicans pathogenesis (2010), Proc. Natl. Acad. Sci. USA, 107, 1594-1599.
[Furdas 2011] Furdas, S.D.; Shekfeh, S.; Bissinger, E.M.; Wagner, J.M.; Schlimme, S.; Valkov, V.; Hendzel, M.; Jung, M.; Sippl, W. Synthesis and biological testing of novel pyridoisothiazolones as histone acetyltransferase inhibitors (2011), Bioorg. Med. Chem., 19, 3678-3689.
[Kadiyala 2012] Kadiyala, C.S.; Zheng, L.; Du, Y.; Yohannes, E.; Kao, H.Y.; Miyagi, M.; Kern, T.S. Acetylation of retinal histones in diabetes increases inflammatory proteins: effects of minocycline and manipulation of histone acetyltransferase (HAT) and histone deacetylase (HDAC) (2012), J. Biol. Chem., 287, 25869-25880.
[Zhao 2012] Zhao, H.; Jin, S.; Gewirtz, A.M. The histone acetyltransferase TIP60 interacts with c-Myb and inactivates its transcriptional activity in human leukemia (2012), J. Biol. Chem., 287, 925-934.
[Li 2012b] Li, Y.; Jaramillo-Lambert, A.N.; Yang, Y.; Williams, R.; Lee, N.H.; Zhu, W. And-1 is required for the stability of histone acetyltransferase Gcn5 (2012), Oncogene, 31, 643-652.
[Jeffers 2016a] Jeffers, V.; Gao, H.; Checkley, L.A.; Liu, Y.; Ferdig, M.T.; Sullivan, W.J. Garcinol inhibits GCN5-mediated lysine acetyltransferase activity and prevents replication of the parasite Toxoplasma gondii (2016), Antimicrob. Agents Chemother., 60, 2164-2170.
[Bastiaansen 2013] Bastiaansen, A.J.; Ewing, M.M.; de Boer, H.C.; van der Pouw Kraan, T.C.; de Vries, M.R.; Peters, E.A.; Welten, S.M.; Arens, R.; Moore, S.M.; Faber, J.E.; Jukema, J.W.; Hamming, J.F.; Nossent, A.Y.; Quax, P.H. Lysine acetyltransferase PCAF is a key regulator of arteriogenesis (2013), Arterioscler. Thromb. Vasc. Biol., 33, 1902-1910.
[Simo-Riudalbas 2015] Simo-Riudalbas, L.; Perez-Salvia, M.; Setien, F.; Villanueva, A.; Moutinho, C.; Martinez-Cardus, A.; Moran, S.; Berdasco, M.; Gomez, A.; Vidal, E.; Soler, M.; Heyn, H.; Vaquero, A.; de la Torre, C.; Barcelo-Batllori, S.; Vidal, A.; Roz, L.; Pastorino, U.; Szakszon, K.; Borck, G.; Moura, C.S.; Carneiro, F.; Zondervan, I.; Savola, S.; Iwakawa, R.; Kohno, T.; Yokota, J.; Esteller, M. KAT6B is a tumor suppressor histone H3 lysine 23 acetyltransferase undergoing genomic loss in small cell lung cancer (2015), Cancer Res., 75, 3936-3945.
[Yang 2014] Yang, C.; Ngo, L.; Zheng, Y.G. Rational design of substrate-based multivalent inhibitors of the histone acetyltransferase Tip60 (2014), ChemMedChem, 9, 537-541.
[Inagaki 2016a] Inagaki, Y.; Shiraki, K.; Sugimoto, K.; Yada, T.; Tameda, M.; Ogura, S.; Yamamoto, N.; Takei, Y.; Ito, M. Epigenetic regulation of proliferation and invasion in hepatocellular carcinoma cells by CBP/p300 histone acetyltransferase activity (2016), Int. J. Oncol., 48, 533-540.
[Chen 2013] Chen, L.; Wei, T.; Si, X.; Wang, Q.; Li, Y.; Leng, Y.; Deng, A.; Chen, J.; Wang, G.; Zhu, S.; Kang, J. Lysine acetyltransferase GCN5 potentiates the growth of non-small cell lung cancer via promotion of E2F1, cyclin D1, and cyclin E1 expression (2013), J. Biol. Chem., 288, 14510-14521.
[Zhang 2015] Zhang, P.; Liu, Y.; Jin, C.; Zhang, M.; Tang, F.; Zhou, Y. Histone acetyltransferase GCN5 regulates osteogenic differentiation of mesenchymal stem cells by inhibiting NF-kappaB (2015), J. Bone Miner. Res., 31, 391-402.
[Hu 2015] Hu, Z.; Song, N.; Zheng, M.; Liu, X.; Liu, Z.; Xing, J.; Ma, J.; Guo, W.; Yao, Y.; Peng, H.; Xin, M.; Zhou, D.X.; Ni, Z.; Sun, Q. Histone acetyltransferase GCN5 is essential for heat stress-responsive gene activation and thermotolerance in Arabidopsis (2015), Plant J., 84, 1178-1191.
[Wang 2014] Wang, J.; Dixon, S.E.; Ting, L.M.; Liu, T.K.; Jeffers, V.; Croken, M.M.; Calloway, M.; Cannella, D.; Hakimi, M.A.; Kim, K.; Sullivan, W.J. Lysine acetyltransferase GCN5b interacts with AP2 factors and is required for Toxoplasma gondii proliferation (2014), PLoS Pathog., 10, e1003830.
[Jeffers 2016b] Jeffers, V.; Gao, H.; Checkley, L.A.; Liu, Y.; Ferdig, M.T.; Sullivan, W.J. Garcinol inhibits GCN5-mediated lysine acetyltransferase activity and prevents replication of the parasite Toxoplasma gondii (2016), Antimicrob. Agents Chemother., 60, 2164-2170 .
[Ouyang 2019] Ouyang, C.; Mu, J.; Lu, Q.; Li, J.; Zhu, H.; Wang, Q.; Zou, M.H.; Xie, Z. Autophagic degradation of KAT2A/GCN5 promotes directional migration of vascular smooth muscle cells by reducing TUBA/alpha-tubulin acetylation (2019), Autophagy, 2019, 1-18 .
[Shin 2017] Shin, S.; Choe, J. Crystal structure of Pseudomonas aeruginosa N-acetyltransferase PA4534 (2017), Biochem. Biophys. Res. Commun., 487, 236-240 .
[Tomar 2020] Tomar, J.; Hosur, R. Polyamine acetylation and substrate-induced oligomeric states in histone acetyltransferase of multiple drug resistant Acinetobacter baumannii (2020), Biochimie, 168, 268-276 .
[Wang 2017] Wang, Y.; Yun, C.; Gao, B.; Xu, Y.; Zhang, Y.; Wang, Y.; Kong, Q.; Zhao, F.; Wang, C.R.; Dent, S.Y.R.; Wang, J.; Xu, X.; Li, H.B.; Fang, D. The lysine acetyltransferase GCN5 is required for iNKT cell development through EGR2 acetylation (2017), Cell Rep., 20, 600-612 .
[Lan 2020] Lan, R.; Wang, Q. Deciphering structure, function and mechanism of lysine acetyltransferase HBO1 in protein acetylation, transcription regulation, DNA replication and its oncogenic properties in cancer (2020), Cell. Mol. Life Sci., 77, 637-649 .
[Ngo 2019] Ngo, L.; Brown, T.; Zheng, Y.G. Bisubstrate inhibitors to target histone acetyltransferase 1 (2019), Chem. Biol. Drug Des., 93, 865-873 .
[Kumar 2017] Kumar, A.; Bhowmick, K.; Vikramdeo, K.; Mondal, N.; Subbarao, N.; Dhar, S. Designing novel inhibitors against histone acetyltransferase (HAT  GCN5) of Plasmodium falciparum (2017), Eur. J. Med. Chem., 138, 26-37 .
[Zhang 2018b] Zhang, R.; Wang, J.; Zhao, L.; Liu, S.; Du, D.; Ding, H.; Chen, S.; Yue, L.; Liu, Y.C.; Zhang, C.; Liu, H.; Luo, C. Identification of novel inhibitors of histone acetyltransferase hMOF through high throughput screening (2018), Eur. J. Med. Chem., 157, 867-876 .
[Dent 2017] Dent, J.R.; Martins, V.F.; Svensson, K.; LaBarge, S.A.; Schlenk, N.C.; Esparza, M.C.; Buckner, E.H.; Meyer, G.A.; Hamilton, D.L.; Schenk, S.; Philp, A. Muscle-specific knockout of general control of amino acid synthesis 5 (GCN5) does not enhance basal or endurance exercise-induced mitochondrial adaptation (2017), Mol. Metab., 6, 1574-1584 .
[Vo 2020] Vo, T.T.L.; Park, J.H.; Lee, E.J.; Nguyen, Y.T.K.; Han, B.W.; Nguyen, H.T.T.; Mun, K.C.; Ha, E.; Kwon, T.K.; Kim, K.W.; Jeong, C.H.; Seo, J.H. Characterization of lysine acetyltransferase activity of recombinant human ARD1/NAA10 (2020), Molecules, 25, 588 .
[Tao 2017] Tao, Y.; Zhong, C.; Zhu, J.; Xu, S.; Ding, J. Structural and mechanistic insights into regulation of HBO1 histone acetyltransferase activity by BRPF2 (2017), Nucleic Acids Res., 45, 5707-5719 .
[Lu Vo 2017] Lu Vo, T.; Park, J.; Seo, J.; Lee, E.; Choi, H.; Bae, S.; Le, H.; An, S.; Lee, H.; Wee, H.; Kim, K. ARD1-mediated aurora kinase A acetylation promotes cell proliferation and migration (2017), Oncotarget, 8, 57216-57230 .
[Carabetta 2019] Carabetta, V.J.; Greco, T.M.; Cristea, I.M.; Dubnau, D. YfmK is an Nepsilon-lysine acetyltransferase that directly acetylates the histone-like protein HBsu in Bacillus subtilis (2019), Proc. Natl. Acad. Sci. USA, 116, 3752-3757 .